A compound

Properties
- Formula: C14H23N4O9P2S
- Exact mass: 485.0661
- Mol weight: 485.37

Reactions
- D-Xylulose 5-phosphate + Thiamin diphosphate <=> this compound + D-Glyceraldehyde 3-phosphate (R06861, EC 2.2.1.1, 2.2.1.3)
- this compound + Formaldehyde <=> Thiamin diphosphate + Glycerone (R06862, EC 2.2.1.3)
- Sedoheptulose 7-phosphate + Thiamin diphosphate <=> this compound + D-Ribose 5-phosphate (R06863, EC 2.2.1.1)

This compound is alpha,beta-Dihydroxyethyl-TPP.
KEGG compound C13378
Also called: alpha,beta-Dihydroxyethyl-ThDP; 2-(1,2-Dihydroxyethyl)-TPP

Cross-references
- PubChem: 586122
- ChEBI: 32317
- J-GLOBAL: J2.783.892H
